EC 2.7.7.97: 3-hydroxy-4-methylanthranilate adenylyltransferase (BRENDA)
MetaCyc pathways: actinomycin D biosynthesis; sibiromycin biosynthesis

Giessen, T.W.; Kraas, F.I.; Marahiel, M.A. A four-enzyme pathway for 3,5-dihydroxy-4-methylanthranilic acid formation and incorporation into the antitumor antibiotic sibiromycin (2011), Biochemistry, 50, 5680-5692.
Organisms: Streptosporangium sibiricum
Natural substrates and products: ATP + 3-hydroxy-4-methylanthranilate -> diphosphate + 3-hydroxy-4-methylanthranilyl-adenylate
Names used: sibE

Stindl, A.; Keller, U. Epimerization of the D-valine portion in the biosynthesis of actinomycin D (1994), Biochemistry, 33, 9358-9364.
Organisms: Streptomyces anulatus, Streptomyces anulatus X2-18
Natural substrates and products: ATP + 3-hydroxy-4-methylanthranilate -> diphosphate + 3-hydroxy-4-methylanthranilyl-adenylate [Streptomyces anulatus, Streptomyces anulatus X2-18]
Names used: 4-MHA-activating enzyme [Streptomyces anulatus]; ACMS I [Streptomyces anulatus]; actinomycin synthetase I [Streptomyces anulatus]

Crnovcic, I.; Vater, J.; Keller, U. Occurrence and biosynthesis of C-demethylactinomycins in actinomycin-producing Streptomyces chrysomallus and Streptomyces parvulus (2013), J. Antibiot., 66, 211-218.
Organisms: Streptomyces anulatus, Streptomyces anulatus ATCC 11523, Streptomyces parvulus, Streptomyces parvulus ATCC 12434
Natural substrates and products: ATP + 3-hydroxy-4-methylanthranilate -> diphosphate + 3-hydroxy-4-methylanthranilyl-adenylate [Streptomyces parvulus, Streptomyces anulatus, Streptomyces parvulus ATCC 12434, Streptomyces anulatus ATCC 11523]
Substrates and products: ATP + 3-hydroxyanthranilic acid -> ? (much lower catalytic efficiency with 3-hydroxyanthranilic acid compared to 3-hydroxy-4-methylanthranilate) [Streptomyces parvulus, Streptomyces anulatus, Streptomyces parvulus ATCC 12434, Streptomyces anulatus ATCC 11523]
kcat/KM: 0.3 mM-1 s-1 for 3-hydroxyanthranilic acid (at 30°C, pH not specified in the publication) [Streptomyces parvulus, Streptomyces anulatus]; 7.8 mM-1 s-1 for 3-hydroxy-4-methylanthranilate (at 30°C, pH not specified in the publication) [Streptomyces parvulus, Streptomyces anulatus]
Source tissue: mycelium [Streptomyces parvulus, Streptomyces anulatus]
Names used: 4-MHA activating enzyme [Streptomyces parvulus, Streptomyces anulatus]; ACMS I [Streptomyces parvulus, Streptomyces anulatus]; actinomycin synthetase I [Streptomyces parvulus, Streptomyces anulatus]

Keller, U. Acyl pentapeptide lactone synthesis in actinomycin-producing Streptomycetes by feeding with structural analogs of 4-methyl-3-hydroxyanthranilic acid (1984), J. Biol. Chem., 259, 8226-8231.
Organisms: Streptomyces antibioticus, Streptomyces antibioticus ATCC 14888, Streptomyces anulatus, Streptomyces anulatus ATCC 11523
Natural substrates and products: ATP + 3-hydroxy-4-methylanthranilate -> diphosphate + 3-hydroxy-4-methylanthranilyl-adenylate [Streptomyces antibioticus, Streptomyces anulatus, Streptomyces antibioticus ATCC 14888, Streptomyces anulatus ATCC 11523]
Names used: 4-MHA-activating enzyme [Streptomyces antibioticus, Streptomyces anulatus]

Keller, U.; Schlumbohm, W. Purification and characterization of actinomycin synthetase I, a 4-methyl-3-hydroxyanthranilic acid-AMP ligase from Streptomyces chrysomallus (1992), J. Biol. Chem., 267, 11745-11752.
Organisms: Streptomyces anulatus, Streptomyces anulatus X2-18
Natural substrates and products: ATP + 3-hydroxy-4-methylanthranilate -> diphosphate + 3-hydroxy-4-methylanthranilyl-adenylate [Streptomyces anulatus, Streptomyces anulatus X2-18]
Substrates and products: ATP + 3-hydroxy-4-methylbenzylate -> diphosphate + 3-hydroxy-4-methylbenzyl-adenylate [Streptomyces anulatus, Streptomyces anulatus X2-18]; ATP + 3-hydroxy-anthranilate -> diphosphate + 3-hydroxy-anthranilyl-adenylate [Streptomyces anulatus, Streptomyces anulatus X2-18]; the enzyme does not act as an acyl-coenzyme A ligase and has no activity with benzoic acid, 2-aminobenzoic acid, 3-aminobenzoic acid, 4-aminobenzoic acid, 2-hydroxybenzoic acid, 3-hydroxybenzoic acid, 4-hydroxybenzoic acid, 2,3-dihydroxybenzoic acid, 3-methylbenzoic acid, and 4-methylbenzoic acid [Streptomyces anulatus, Streptomyces anulatus X2-18]
KM: 0.0004 mM for 3-hydroxy-4-methylanthranilate (at pH 8.0 and 28°C) [Streptomyces anulatus]; 0.005 mM for 3-hydroxy-4-methylbenzylate (at pH 8.0 and 28°C) [Streptomyces anulatus]; 0.018 mM for 3-Hydroxy-anthranilate (at pH 8.0 and 28°C) [Streptomyces anulatus]
kcat: 0.0032 s-1 for 3-hydroxy-4-methylanthranilate (at pH 8.0 and 28°C) [Streptomyces anulatus]; 0.005 s-1 for 3-Hydroxy-anthranilate (at pH 8.0 and 28°C) [Streptomyces anulatus]; 0.007 s-1 for 3-hydroxy-4-methylbenzylate (at pH 8.0 and 28°C) [Streptomyces anulatus]
kcat/KM: 0.3 mM-1 s-1 for 3-Hydroxy-anthranilate (at pH 8.0 and 28°C) [Streptomyces anulatus]; 1.1 mM-1 s-1 for 3-hydroxy-4-methylbenzylate (at pH 8.0 and 28°C) [Streptomyces anulatus]; 7.8 mM-1 s-1 for 3-hydroxy-4-methylanthranilate (at pH 8.0 and 28°C) [Streptomyces anulatus]
Specific activity: 0.024 µmol/min/mg (crude extract, at pH 8.0 and 28°C) [Streptomyces anulatus]; 0.38 µmol/min/mg (after 15.34fold purification, at pH 8.0 and 28°C) [Streptomyces anulatus]
Subunits: x * 45000, SDS-PAGE [Streptomyces anulatus]
Molecular weight: 45000 Da (x * 45000, SDS-PAGE) [Streptomyces anulatus]
Purification: polymin P precipitation, DEAE-cellulose column chromatography, ammonium sulfate precipitation, Aca-44 gel filtration, aminohexyl Sepharose column chromatography, Aca-54 gel filtration, and Mono Q column chromatography [Streptomyces anulatus]
Names used: ACMS I [Streptomyces anulatus]; actinomycin synthetase I [Streptomyces anulatus]

Stindl, A.; Keller, U. The initiation of peptide formation in the biosynthesis of actinomycin (1993), J. Biol. Chem., 268, 10612-10620.
Organisms: Streptomyces anulatus, Streptomyces anulatus X2-18
Natural substrates and products: ATP + 3-hydroxy-4-methylanthranilate -> diphosphate + 3-hydroxy-4-methylanthranilyl-adenylate [Streptomyces anulatus, Streptomyces anulatus X2-18]
Purification: DEAE-cellulose column chromatography, and Superdex 200 gel filtration [Streptomyces anulatus]
Names used: ACMS I [Streptomyces anulatus]; actinomycin synthase I [Streptomyces anulatus]

Jones, G. Combined purification of actinomycin synthetase I and 3-hydroxyanthranilic acid 4-methyltransferase from Streptomyces antibioticus (1993), J. Biol. Chem., 268, 6831-6834.
Organisms: Streptomyces antibioticus
Natural substrates and products: ATP + 3-hydroxy-4-methylanthranilate -> diphosphate + 3-hydroxy-4-methylanthranilyl-adenylate
Substrates and products: ATP + 3-hydroxyanthranilate -> ?; ATP + 3-hydroxybenzoate -> ?; ATP + anthranilate -> ?; ATP + benzoate -> ?; ATP + glycine -> ? (low activity)
Specific activity: 0.0008 µmol/min/mg (crude enzyme, at pH 7.5 and 37°C); 0.795 µmol/min/mg (after 958fold purification, at pH 7.5 and 37°C)
Source tissue: mycelium
Subunits: x * 45000, SDS-PAGE
Molecular weight: 45000 Da (x * 45000, SDS-PAGE)
Purification: DEAE-cellulose column chromatography, phenyl Sepharose column chromatography, QAE-Sepharose column chromatography, and Sephacryl gel filtration
Names used: ACMSI; actinomycin synthetase I